Regulon: HisR regulon
Species: Bacillus clausii KSM-K16
Database: RegPrecise 3
Biological process: Histidine biosynthesis
Effector: Histidine
Regulator family: TrpR
Regulator locus tag: ABC1076
Regulog: HisR - Bacillales
Regulator type: Transcription factor
Regulation mode: repressor
Size: 9 genes in 2 operons
Method: comparative genomics reconstruction; positions are relative to the first gene's start codon

Regulated operons:
- hisZ-hisG-hisD-hisB-hisH-hisA-hisF-hisIE. Site: TGATTTAGCAAACTAAAGTA at -43 (score 5.6). Genes: hisZ (ABC3050): ATP phosphoribosyltransferase regulatory subunit (EC 2.4.2.17); hisG (ABC3049): ATP phosphoribosyltransferase catalytic subunit (EC 2.4.2.17); hisD (ABC3048): Histidinol dehydrogenase (EC 1.1.1.23); hisB (ABC3047): Imidazoleglycerol-phosphate dehydratase (EC 4.2.1.19); hisH (ABC3046): Imidazole glycerol phosphate synthase amidotransferase subunit (EC 2.4.2.-); hisA (ABC3045): Phosphoribosylformimino-5-aminoimidazole carboxamide ribotide isomerase (EC 5.3.1.16); hisF (ABC3044): Imidazole glycerol phosphate synthase cyclase subunit (EC 4.1.3.-); hisIE (ABC3043): Phosphoribosyl-AMP cyclohydrolase (EC 3.5.4.19) / Phosphoribosyl-ATP pyrophosphatase (EC 3.6.1.31).
- yuiF. Site: TGATTTAATAAGATAAAGGA at -30 (score 4.8). Genes: yuiF (ABC2918): Histidine permease.
